Candidate Homo sapiens genes, from OCR of the figure and alias matching: MCL1, TBX5, PDGFB, YY1AP1

Caption: Proposed model of PDGF/Hippo pathway interaction and inhibitors evaluated in current study.
Paper: Platelet-Derived Growth Factor Regulates YAP Transcriptional Activity via Src Family Kinase Dependent Tyrosine Phosphorylation. Rory L. Smoot, et al. J Cell Biochem. ;119(1):824-836. PMC5705491, F7
Pathway figure: Platelet-Derived Growth Factor Regulates YAP Transcriptional Activity via Src Family Kinase Dependent Tyrosine Phosphorylation
